Pathway figure: Nanoparticles could enhance the treatment of ischemic stroke: Improving neural protection and promoting blood flow recovery
Paper: Emerging nanoparticle-based strategies to provide therapeutic benefits for stroke. Javaria Sundus, et al. Neural Regen Res. 2026 May;21(5). PMC12694632, F5
Text mining of the figure suggests these Homo sapiens genes: PIK3CA, PIK3CB, PIK3CD, PIK3CG, PIK3R3, PIK3R4, PIK3R5, PIK3R6, PIK3R1, PIK3R2, AKT1, AKT2, AKT3, CREB1, CREB3, CREB5, CREB3L1, CREB3L2, CREB3L3, CREB3L4, CREM, ATF1, ATF2

Caption: Nanoparticles could enhance the treatment of ischemic stroke: Improving neural protection and promoting blood flow recovery.This graphic illustrates the role of nanoparticles in the treatment of ischemic stroke by focusing on the PI3K/AKT/CREB pathway, which enhances neuronal survival. We highlight key stroke-related mechanisms, including interactions with the BBB, vascular blockage, and the application of therapeutic nanoparticles to improve neuroprotection and restore injured brain tissue. The lower section of the graphic emphasizes the potential benefits of nanoparticle-based therapies in stroke recovery, which shows a revival of blood flow. AKT: Protein kinase B; BBB: blood–brain barrier; CREB: cAMP response element-binding protein; PI3K: phosphatidylinositol 3-kinase
